Organism: Homo sapiens
Source: CollecTRI2
Regulator class: DNA-binding transcription factor
Content: signed links from curated resources and from text mining of abstracts (ExTRI2); counts in brackets are statements of an increase or a decrease

Activated targets (15):
- SLIT2 (slit guidance ligand 2): ExTRI2; PMID 27421841
- EIF1AX (eukaryotic translation initiation factor 1A X-linked): ExTRI2; PMID 32211412
- GAS1 (growth arrest specific 1): ExTRI2; PMID 27421841
- ZNF433 (zinc finger protein 433): ExTRI2; PMID 34439859
- MYC (MYC proto-oncogene, bHLH transcription factor): ExTRI2; PMID 38216914
- IRF9 (interferon regulatory factor 9): ExTRI2; PMID 30355451
- ENAH (ENAH actin regulator): ExTRI2; PMID 27421841
- PTBP1 (polypyrimidine tract binding protein 1): ExTRI2; PMID 33654410
- CDH1 (cadherin 1): ExTRI2; PMID 35454801
- EIF2A (eukaryotic translation initiation factor 2A): ExTRI2; PMID 32211412
- DSCAM (DS cell adhesion molecule): ExTRI2; PMID 27421841
- TERT (telomerase reverse transcriptase): ExTRI2; PMID 36270249
- JUN (Jun proto-oncogene, AP-1 transcription factor subunit): ExTRI2; PMID 33042830
- NTNG2 (netrin G2): ExTRI2 (3 up, 0 down); PMID 27421841
- SF3A3 (splicing factor 3a subunit 3): ExTRI2 (3 up, 0 down); PMID 35248043

Repressed targets (36):
- FASN (fatty acid synthase): ExTRI2; PMID 32714863
- BAX (BCL2 associated X, apoptosis regulator): ExTRI2; PMID 34928233
- TP53 (tumor protein p53): ExTRI2 (0 up, 6 down); PMID 26858085, 34928233
- MIR320A (microRNA 320a): ExTRI2 (0 up, 3 down); PMID 27896428
- HNF4A (hepatocyte nuclear factor 4 alpha): ExTRI2 (0 up, 2 down); PMID 35084807
- EGFR (epidermal growth factor receptor): ExTRI2 (0 up, 2 down); PMID 29339538
- SCN2A (sodium voltage-gated channel alpha subunit 2): ExTRI2, SIGNOR (0 up, 4 down); PMID 31691806, 18203167, 17468742
- PTEN (phosphatase and tensin homolog): ExTRI2, SIGNOR (0 up, 5 down); PMID 30921702
- ALOX15 (arachidonate 15-lipoxygenase): ExTRI2; PMID 23285160
- ABCC1 (ATP binding cassette subfamily C member 1 (ABCC1 blood group)): ExTRI2 (0 up, 2 down); PMID 30257334
- COL6A1 (collagen type VI alpha 1 chain): ExTRI2; PMID 21725364
- NR1H3 (nuclear receptor subfamily 1 group H member 3): ExTRI2; PMID 37943941
- BRMS1 (BRMS1 transcriptional repressor and anoikis regulator): ExTRI2 (0 up, 3 down); PMID 26182878
- BDNF (brain derived neurotrophic factor): ExTRI2, SIGNOR (0 up, 5 down); PMID 31691806, 18203167, 36142158
- BMP7 (bone morphogenetic protein 7): ExTRI2 (0 up, 2 down); PMID 35331081, 26503415
- GDF15 (growth differentiation factor 15): ExTRI2; PMID 21725364
- PRKAA1 (protein kinase AMP-activated catalytic subunit alpha 1): ExTRI2; PMID 33157048
- SYN1 (synapsin I): ExTRI2, SIGNOR (0 up, 5 down); PMID 31691806, 17468742
- ARNT (aryl hydrocarbon receptor nuclear translocator): ExTRI2; PMID 35468265
- AIP (AHR interacting HSP90 co-chaperone): ExTRI2; PMID 35468265
- AHR (aryl hydrocarbon receptor): ExTRI2; PMID 35468265
- CYCS (cytochrome c, somatic): ExTRI2; PMID 34928233
- FBXW7 (F-box and WD repeat domain containing 7): ExTRI2 (0 up, 3 down); PMID 33042830
- CDKN1A (cyclin dependent kinase inhibitor 1A): ExTRI2; PMID 34928233
- PFDN5 (prefoldin subunit 5): ExTRI2 (0 up, 2 down); PMID 38216914
- KITLG (KIT ligand): ExTRI2; PMID 27896428
- ITIH1 (inter-alpha-trypsin inhibitor heavy chain 1): ExTRI2 (0 up, 4 down); PMID 35080113
- PTPRJ (protein tyrosine phosphatase receptor type J): ExTRI2; PMID 21725364
- SMAD3 (SMAD family member 3): ExTRI2; PMID 18078810
- S100A2 (S100 calcium binding protein A2): ExTRI2 (1 up, 1 down); PMID 34143366
- CASP3 (caspase 3): ExTRI2; PMID 34928233
- CDH2 (cadherin 2): ExTRI2; PMID 35454801
- IGFBP3 (insulin like growth factor binding protein 3): ExTRI2; PMID 21725364
- MET (MET proto-oncogene, receptor tyrosine kinase): ExTRI2 (0 up, 2 down); PMID 29339538
- METTL14 (methyltransferase 14, N6-adenosine-methyltransferase non-catalytic subunit): ExTRI2; PMID 32552762
- DNAJC12 (DnaJ heat shock protein family (Hsp40) member C12): ExTRI2; PMID 21725364

Targets with no sign in the literature, given a negative sign by the database's default rules (6):
- AQP2 (aquaporin 2): ExTRI2; PMID 33727367
- CACNA1H (calcium voltage-gated channel subunit alpha1 H): ExTRI2; PMID 18203167
- G6PD (glucose-6-phosphate dehydrogenase): ExTRI2; PMID 34522206
- MCAM (melanoma cell adhesion molecule): ExTRI2; PMID 36192394
- SLC18A1 (solute carrier family 18 member A1): ExTRI2; PMID 18203167
- ULK1 (unc-51 like autophagy activating kinase 1): ExTRI2; PMID 35758243

Regulator: KDM5C (lysine demethylase 5C)
